Organism: Pseudomonas aeruginosa PAO1
Location: Cytoplasmic Membrane

Protein: conserved hypothetical protein (PA2026); also called yfeH